Advances in 5-Aminolevulinic Acid Priming to Enhance Plant Tolerance to Abiotic Stress
Advances in 5-Aminolevulinic Acid Priming to Enhance Plant Tolerance to Abiotic Stress. Shuya Tan, et al. Int J Mol Sci. 2022 Jan;23(2):702. PMC8775977, F2

A sketch shows the biosynthetic pathway of ALA and the use of ALA as a substrate for the synthesis of chlorophyll and heme in plants. ALA is created in stroma of chloroplast. The main biosynthetic pathway of ALA is the Beal pathway, which starts from glutamic acid. L-Glutamate is ligated to tRNAGlu, which is catalyzed by glutamyl–tRNA synthetase (GluTS) to form L-glutamy–tRNA. Then, Glu-tRNA is converted to L-glutamic acid 1-semialdehyde (GSA), a reaction catalyzed by the key rate-limiting enzyme glutamyl–tRNA reductase (GluTR). GSA then undergoes an isomerization reaction catalyzed by glutamate-1-semialdehyde aminotransferase (GSAT) to form ALA. Two molecules of ALA are catalyzed by ALA dehydratase (ALAD) and agglomerate to form a pyrrole ring called porphobilinogen (PBG). Then, after a six-step enzymatic reaction, four molecules of PBG polymerize to form a porphyrin structure, eventually forming (PpIX). PpIX combines with different enzymes and substrates to yield different products; PpIX chelates Fe2+ with Ferrochelatase (FECH) to produce heme, and Mg2+ with Mg-chelatase (MCH), and then undergoes a series of catalytic reactions to produce chlorophyll.
